Organism: Homo sapiens

Regulation collected from pathway and interaction resources:
1. ADRM1+PSMA1+PSMA2+PSMA3+PSMA4+PSMA5+PSMA6+PSMA7+PSMB1+PSMB2+PSMB3+PSMB4+PSMB5+PSMB6+PSMB7+PSMC1+PSMC2+PSMC3+PSMC4+PSMC5+PSMC6+PSMD1+PSMD11+PSMD12+PSMD13+PSMD14+PSMD2+PSMD3+PSMD4+PSMD6+PSMD7+PSMD8+SEM1 complex inhibits [this complex] [SIGNOR; PMID 15571818]

Target: S+UBB
Identifier: complex of P0CG47_P0DTC2